MNXR148858: exo-alpha-sialidase

Reaction: N-acetylneuraminate (MNXM1106046) + GA2 (MNXM730799) = N-Acetyl-D-galactosaminyl-(N-acetylneuraminyl)-D-galactosyl-D- glucosylceramide (MNXM727112) + H2O (WATER)
Not balanced or not checked.
Compounds:
- N-acetylneuraminate (MNXM1106046; chebi:35418), C11H18NO9, charge -1, SMILES CC(=O)N[C@H]1[C@H]([C@H](O)[C@H](O)CO)OC(O)(C(=O)[O-])C[C@@H]1O
- GA2 (MNXM730799; sabiorkM:8413), C39H69N2O18*, charge 0, SMILES [*]C(=O)NC(COC1OC(CO)C(OC2OC(CO)C(OC3OC(CO)C(O)C(O)C3NC(C)=O)C(O)C2O)C(O)C1O)C(O)C=CCCCCCCCCCCCCC
- N-Acetyl-D-galactosaminyl-(N-acetylneuraminyl)-D-galactosyl-D- glucosylceramide (MNXM727112; sabiorkM:7647), C50H86N3O26*, charge 0, SMILES [*]C(=O)NC(COC1OC(CO)C(OC2OC(CO)C(OC3OC(CO)C(O)C(O)C3NC(C)=O)C(OC3(C(=O)O)CC(O)C(NC(C)=O)C(C(O)C(O)CO)O3)C2O)C(O)C1O)C(O)C=CCCCCCCCCCCCCC
- H2O (WATER; mnx:WATER), H2O, charge 0, SMILES [H]O[H]
EC numbers: 3.2.1.18 (exo-alpha-sialidase)

The same reaction in each source database:
- SABIO-RK 4296: H2O + N-Acetyl-D-galactosaminyl-(N-acetylneuraminyl)-D-galactosyl-D- glucosylceramide = N-Acetylneuraminate + GA2
